ATP4A
Organism: Homo sapiens

Complexes listed under this subunit:
ATP4A-ATP4B complex: ATP4A, ATP4B [CORUM, ComplexPortal; PMID 17255364, 14755292, 19064992]